Regulon: MdxR regulon
Species: Streptococcus suis 05ZYH33
Database: RegPrecise 3
Biological process: Maltose utilization; Maltodextrin utilization
Effector: Maltose
Regulator family: LacI
Regulator locus tag: SSU05_2066
Regulog: MdxR - Streptococcaceae
Regulator type: Transcription factor
Regulation mode: activator
Size: 3 genes in 1 operons
Method: comparative genomics reconstruction; positions are relative to the first gene's start codon

Regulated operons:
- mdxR-pulA-pulA. Site: TAAAGAAAACGTTTGCACAA at -78 (score 6.4). Genes: mdxR (SSU05_2066): Predicted maltose/maltodextrin utilization transcriptional regulator MdxR, LacI family; pulA (SSU05_2065): Pullulanase (EC 3.2.1.41); pulA (SSU05_2064): Pullulanase (EC 3.2.1.41).
